MNXR197859: dihydrobiochanin-A:NADP+ delta2-oxidoreductase

Reaction: 2,3-dihydrobiochanin A + NADP(+) = biochanin A + 2 H(+) + NADPH
Mass and charge balanced.
Compounds:
- 2,3-dihydrobiochanin A (MNXM1371639; chebi:15712), C16H14O5, charge 0, SMILES COC1=CC=C(C2COC3=CC(O)=CC(O)=C3C2=O)C=C1
- NADP(+) (MNXM5; chebi:58349), C21H25N7O17P3, charge -3, SMILES NC(=O)C1=CC=C[N+]([C@@H]2O[C@H](COP(=O)([O-])OP(=O)([O-])OC[C@H]3O[C@@H](N4C=NC5=C4N=CN=C5N)[C@H](OP(=O)([O-])[O-])[C@@H]3O)[C@@H](O)[C@H]2O)=C1
- biochanin A (MNXM1728; chebi:58194), C16H11O5, charge -1, SMILES COC1=CC=C(C2=COC3=C(C2=O)C(O)=CC([O-])=C3)C=C1
- H(+) (MNXM1; mnx:PROTON), H, charge 1, SMILES [H+]
- NADPH (MNXM738702; chebi:57783), C21H26N7O17P3, charge -4, SMILES NC(=O)C1=CN([C@@H]2O[C@H](COP(=O)([O-])OP(=O)([O-])OC[C@H]3O[C@@H](N4C=NC5=C4N=CN=C5N)[C@H](OP(=O)([O-])[O-])[C@@H]3O)[C@@H](O)[C@H]2O)C=CC1
EC numbers: 1.3.1.46 (biochanin-A reductase)

The same reaction in each source database:
- KEGG R02954 (dihydrobiochanin-A:NADP+ delta2-oxidoreductase): Dihydrobiochanin A + NADP+ <=> Biochanin A + NADPH + H+
- Rhea 12817: 2,3-dihydrobiochanin A + NADP(+) = biochanin A + NADPH + 2 H(+)
- ModelSEED rxn02119 (Dihydrobiochanin-A:NADP+ delta2-oxidoreductase; R02954; biochanin-A reductase; dihydrobiochanin-A:NADP+ delta2-oxidoreductase): NADP + Dihydrobiochanin A = NADPH + 2 H+ + Biochanin A
